Regulated entity: ODAD4
Type: protein
Organism: Homo sapiens
Identifier: Q96NG3
Protein name: Outer dynein arm-docking complex subunit 4

Curated causal relations that act on it:
1. CFAP53 (Cilia- and flagella-associated protein 53) up-regulates the activity of ODAD4 by binding.
  Evidence (PMID 33347437; Mus musculus, embryo): CFAP53 likely facilitates the transport of TTC25 and the dyneins into cilia. CFAP53 at the centriolar satellites may form a complex with TTC25 and ODAs, including DNAH5 and DNAH11, and regulate their trafficking into the cilium (Fig 10B).